MNXR104188: Galactose/N-acetylglucosamine 6-O-sulfotransferase, Golgi apparatus

Reaction: adenosine 3',5'-bisphosphate (MNXM1103458) + Keratan sulfate I biosynthesis, precursor 35 (MNXM11973) = 3'-phosphoadenylyl sulfate (MNXM1104555) + Keratan sulfate I biosynthesis, precursor 34 (MNXM11972)
Not balanced or not checked.
Compounds:
- adenosine 3',5'-bisphosphate (MNXM1103458; chebi:58343), C10H11N5O10P2, charge -4, SMILES NC1=NC=NC2=C1N=CN2[C@@H]1O[C@H](COP(=O)([O-])[O-])[C@@H](OP(=O)([O-])[O-])[C@H]1O
- Keratan sulfate I biosynthesis, precursor 35 (MNXM11973; biggM:ksi_pre35)
- 3'-phosphoadenylyl sulfate (MNXM1104555; chebi:58339), C10H11N5O13P2S, charge -4, SMILES NC1=NC=NC2=C1N=CN2[C@@H]1O[C@H](COP(=O)([O-])OS(=O)(=O)[O-])[C@@H](OP(=O)([O-])[O-])[C@H]1O
- Keratan sulfate I biosynthesis, precursor 34 (MNXM11972; biggM:ksi_pre34)

The same reaction in each source database:
- BiGG S6T14g (Galactose/N-acetylglucosamine 6-O-sulfotransferase, Golgi apparatus): H+ + Keratan sulfate I biosynthesis, precursor 35 + Adenosine 3',5'-bisphosphate = Keratan sulfate I biosynthesis, precursor 34 + 3'-Phosphoadenylyl sulfate
